# The H2:Heterodisulfide Oxidoreductase (HHO) Family (TC 3.D.7)

Transporter Classification Database family. Class 3: Primary Active Transporters; subclass 3.D: Oxidoreduction-driven transporters. Superfamily: Iron-Sulfur Protein (ISP) Superfamily.

A single multicomponent system, the membranous H2:heterodisulfide oxidoreductase system of the methanogenic archaeon, Methanosarcina mazei Gö1 catalyzes (1) the H2-dependent reduction of 2-hydroxyphenazine by 2-hydroxyphenazine-dependent hydrogenase and (2) the dihydro-2-hydroxyphenazine-dependent reduction of the heterodisulfide of coenzyme M-SH and coenzyme B-SH (CoM-S-S-CoB) by heterodisulfide reductase. Washed inverted vesicles of M. mazei couple both processes with the transfer of H+ across the cytoplasmic membrane. The H+/2e- ratio measured was 0.9 for each reaction, and the electrochemical proton gradient generated could drive ATP synthesis via the H+-translocating ATP synthase. The five proteins that comprise the HHO family in Methanosarcina mazei are designated HrdA, B, C, D, and E (see 3.D.7.1.7).

M. mazei can grow on (1) H2 + CO2, (2) methanol, (3) methylamines and (4) acetate. In the pathways of methanogenesis, all substrates are converted to methyl-S-CoM (2-methylthioethane-sulfonate) either by reduction of CO2 or by demethylation of methanol, methylamine or acetate. Methane is formed from methyl-S-CoM by a two electron reduction reaction catalyzed by methyl-S-CoM reductase which uses HS-CoB (7-mercaptoheptanoylthreonine phosphate) as the electron donor. This reaction produces the heterodisulfide, CoM-S-S-CoB, which is the terminal electron acceptor of the membraneous electron transport system of M. mazei. If H2 is present, a membranous F420 [(N-L-lactyl-γ-L-glutamyl)-L-glutamic acid phosphodiester of 7,8-didemethyl-8-hydroxy-5-deazariboflavin-5&146;-phosphate]-nonreducing hydrogenase channels electrons via b-type cytochromes to the heterodisulfide reductase which reduces the terminal electron acceptor. This electron transport system, referred to as H2:heterodisulfide oxidoreductase, is coupled to proton translocation across the cytoplasmic membrane. When cells are grown on methanol, part of the methyl groups are oxidized to CO2, and reducing equivalents are transferred to coenzyme F420. In Methanosarcina strains, reduced F420 (F420H2) is reoxidized in a reaction catalyzed by the membrane-bound F420H2 dehydrogenase which is part of the F420H2:heterodisulfide oxidoreductase. Electrons are channeled to the heterodisulfide reductase, resulting in both the reduction of CoM-S-S-CoB and the formation of an electrochemical proton gradient. The resulting ΔμH+ (transmembrane electrochemical gradient of H+) is the driving force for ATP synthesis from ADP plus Pi as catalyzed by an A1A0-type ATP synthase (TC #3.2). The system is probably subject to respiratory control.

A proposed energy-coupling mechanism is presented in Figure 3 of Ide et al. (1999). Five gene products are involved where electrons are passed from H2 to the heterodimeric hydrogenase, VhoGA, then to a cytochrome b1, VhoC, then to methanophenazine (which may serve as the transmembrane proton carrier), and finally to the heterodisulfide oxidoreductase, HdrDE, which reduces CoB-S-S-CoM.

Homologues of VhoAG included numerous hydrogenases of bacteria and archaea; VhoC is distantly related to a quinone-reactive Ni2+/Fe2+-hydrogenase cytochrome b in Wolinella succinogenes; HtrD is homologous to numerous bacterial and archaeal enzymes including fumarate reductase and glycerol-3-P dehydrogenase, and HtrE, a second b-type cytochrome with five putative transmembrane spanners, has distant homologues in bacteria, other archaea and eukaryotes. In spite of the apparent mosaic origin of the components of the system, the complete system may be specific to methanogenic archaea. The H2:heterodisulfide oxidoreductase may be related to F420H2 and CO:heterodisulfide oxidoreductases which are also believed to generate a proton motive force by redox potential-driven H+ translocation.

The two reactions of the H2:heterodisulfide oxidoreductase which are coupled to H+ translocation (extrusion) are:

(1) H2 + 2-hydroxyphenazine + H+ (in) → dihydro-2-hydroxyphenazine + H+ (out)

(2) dihydro-2-hydroxyphenazine + CoM-S-S-CoB + H+ (in) → 2-hydroxyphenazine + HS-CoM + HS-CoB + H+ (out).